Organism: Oceanobacillus iheyensis (strain DSM 14371 / CIP 107618 / JCM 11309 / KCTC 3954 / HTE831)

Member: Lipoprotein signal peptidase, gene lspA (OB1485), UniProt Q8ER40, EC 3.4.23.36
  Release of signal peptides from bacterial membrane prolipoproteins. Hydrolyzes -Xaa-Yaa-Zaa-|-(S,diacylglyceryl)Cys-, in which Xaa is hydrophobic (preferably Leu), and Yaa (Ala or Ser) and Zaa (Gly or Ala) have small, neutral side chains.
  Location: Cell membrane; Multi-pass membrane protein
  Function: This protein specifically catalyzes the removal of signal peptides from prolipoproteins.
  Evidence for the pathway: by sequence model

Pathway: lipoprotein biosynthesis (signal peptide cleavage) (protein modification) in Oceanobacillus iheyensis (strain DSM 14371 / CIP 107618 / JCM 11309 / KCTC 3954 / HTE831).
